iECH74115_1262: genome-scale metabolic model of Escherichia coli O157:H7 str. EC4115
A model in the BiGG Models knowledgebase.

The model has 2694 reactions, 1918 metabolites and 1261 genes. Metabolites by compartment: cytosol 1061, periplasm 472, extracellular space 385.

Subsystems (reactions, genes):
- Extracellular exchange: 384, 0
- Transport, Inner Membrane: 320, 232
- Transport, Outer Membrane Porin: 271, 6
- Glycerophospholipid Metabolism: 246, 24
- Cofactor and Prosthetic Group Biosynthesis: 226, 179
- Alternate Carbon Metabolism: 169, 137
- Nucleotide Salvage Pathway: 140, 77
- Cell Envelope Biosynthesis: 132, 48
- Inorganic Ion Transport and Metabolism: 117, 71
- Lipopolysaccharide Biosynthesis / Recycling: 56, 43
- Membrane Lipid Metabolism: 52, 14
- Oxidative Phosphorylation: 49, 85
- Transport, Outer Membrane: 46, 23
- Arginine and Proline Metabolism: 41, 40
- Murein Recycling: 38, 29
- Unassigned: 27, 34
- Purine and Pyrimidine Biosynthesis: 26, 22
- Tyrosine, Tryptophan, and Phenylalanine Metabolism: 23, 24
- tRNA Charging: 22, 23
- Glycolysis/Gluconeogenesis: 22, 32
- Threonine and Lysine Metabolism: 19, 19
- Transport Outer Membrane Porin: 18, 3
- Valine, Leucine, and Isoleucine Metabolism: 16, 15
- Murein Biosynthesis: 15, 10
- Transport: 15, 13
- Cysteine Metabolism: 14, 25
- Citric Acid Cycle: 14, 21
- Methionine Metabolism: 14, 13
- Glycine and Serine Metabolism: 14, 14
- Pentose Phosphate Pathway: 12, 12
- Transport; Inner Membrane: 11, 0
- Reactions with no subsystem: 11, 10
- Pyruvate Metabolism: 10, 22
- Alanine and Aspartate Metabolism: 10, 13
- Histidine Metabolism: 10, 9
- Methylglyoxal Metabolism: 9, 8
- Nitrogen Metabolism: 9, 14
- Folate Metabolism: 9, 10
- Anaplerotic Reactions: 8, 9
- Intracellular demand: 7, 0
- Exchange: 7, 5
- Glutamate Metabolism: 5, 8
- Transport Inner Membrane: 5, 2
- Biomass and maintenance functions: 4, 2
- Glyoxylate Metabolism: 4, 4
- Lysine Metabolism: 3, 3
- penicillin breakdown: 2, 3
- Lipopolysaccharide Biosynthesis Recycling: 2, 6
- Transport Outer Membrane: 1, 5
- Histidine metabolism: 1, 0
- Translation: 1, 1
- Glutamate metabolism: 1, 2
- Urea Cycle: 1, 3
- Tryptophan metabolism: 1, 1
- Benzoate degradation: 1, 1
- purine metabolism: 1, 1
- Alternate Carbon source: 1, 1
- Aromatic Acid Breakdown: 1, 3

Biomass reaction E. coli biomass objective function (iJO1366) - WT - with 53.95 GAM estimate: 0.000223 10-Formyltetrahydrofolate [cytosol] + 0.000223 2-Demethylmenaquinol 8 [cytosol] + 2.5e-05 [2Fe-2S] iron-sulfur cluster [cytosol] + 0.000248 [4Fe-4S] iron-sulfur cluster [cytosol] + 0.000223 5-Methyltetrahydrofolate [cytosol] + 0.000279 Acetyl-CoA [cytosol] + 0.000223 Adenosylcobalamin [cytosol] + 0.499149 L-Alanine [cytosol] + 0.000223 S-Adenosyl-L-methionine [cytosol] + 0.28742 L-Arginine [cytosol] + 0.234232 L-Asparagine [cytosol] + 0.234232 L-Aspartate [cytosol] + 54.12 ATP [cytosol] + 0.000116 Bis-molybdopterin guanine dinucleotide [cytosol] + 2e-06 Biotin [cytosol] + 0.004952 Calcium [cytosol] + 0.000223 Chorismate [cytosol] + 0.004952 Chloride [cytosol] + 0.002944 Cardiolipin (tetrahexadecanoyl, n-C16:0) [periplasm] + 0.00229 Cardiolipin (tetrahexadec-9-enoyl, n-C16:1) [periplasm] + 0.00118 Cardiolipin (tetraoctadec-11-enoyl, n-C18:1) [periplasm] + 0.000168 Coenzyme A [cytosol] + 2.4e-05 Co2+ [cytosol] + 0.008151 Core oligosaccharide lipid A [extracellular space] + 0.129799 CTP [cytosol] + 0.000674 Copper [cytosol] + 0.088988 L-Cysteine [cytosol] + 0.024805 DATP [cytosol] + 0.025612 DCTP [cytosol] + 0.025612 DGTP [cytosol] + 0.024805 DTTP [cytosol] + 0.000223 Enterochelin [cytosol] + 0.000223 Flavin adenine dinucleotide oxidized [cytosol] + 0.006388 Fe2+ [cytosol] + 0.007428 Iron (Fe3+) [cytosol] + 0.255712 L-Glutamine [cytosol] + 0.255712 L-Glutamate [cytosol] + 0.595297 Glycine [cytosol] + 0.154187 Glycogen [cytosol] + 0.000223 Reduced glutathione [cytosol] + 0.209121 GTP [cytosol] + 48.7529 H2O [cytosol] + 0.000223 Heme O [cytosol] + 0.092056 L-Histidine [cytosol] + 0.282306 L-Isoleucine [cytosol] + 0.18569 Potassium [cytosol] + 0.437778 L-Leucine [cytosol] + 3e-06 Lipoate (protein bound) [cytosol] + 0.333448 L-Lysine [cytosol] + 3.1e-05 Malonyl CoA [cytosol] + 0.149336 L-Methionine [cytosol] + 0.008253 Magnesium [cytosol] + 0.000223 5,10-Methylenetetrahydrofolate [cytosol] + 0.000658 Manganese [cytosol] + 7e-06 Molybdate [cytosol] + 7e-06 Molybdopterin cytosine dinucleotide [cytosol] + 7e-06 Molybdopterin guanine dinucleotide [cytosol] + 0.000223 Menaquinol 8 [cytosol] + 0.001345 Two linked disacharide tripeptide murein units (uncrosslinked, middle of chain) [periplasm] + 0.000605 Two disacharide linked murein units, tripeptide crosslinked tetrapeptide (A2pm->D-ala) (middle of chain) [periplasm] + 0.005381 Two linked disacharide tetrapeptide murein units (uncrosslinked, middle of chain) [periplasm] + 0.005448 Two disacharide linked murein units, tetrapeptide corsslinked tetrapeptide (A2pm->D-ala) (middle of chain) [periplasm] + 0.000673 Three disacharide linked murein units (tetrapeptide crosslinked tetrapeptide (A2pm->D-ala) & tetrapeptide corsslinked tetrapeptide (A2pm->D-ala)) (middle of chain) [periplasm] + 0.001787 Nicotinamide adenine dinucleotide [cytosol] + 4.5e-05 Nicotinamide adenine dinucleotide - reduced [cytosol] + 0.000112 Nicotinamide adenine dinucleotide phosphate [cytosol] + 0.000335 Nicotinamide adenine dinucleotide phosphate - reduced [cytosol] + 0.012379 Ammonium [cytosol] + 0.000307 Nickel [cytosol] + 0.012366 Phosphatidylethanolamine (dihexadecanoyl, n-C16:0) [cytosol] + 0.031798 Phosphatidylethanolamine (dihexadecanoyl, n-C16:0) [periplasm] + 0.009618 Phosphatidylethanolamine (dihexadec-9enoyl, n-C16:1) [cytosol] + 0.024732 Phosphatidylethanolamine (dihexadec-9enoyl, n-C16:1) [periplasm] + 0.004957 Phosphatidylethanolamine (dioctadec-11-enoyl, n-C18:1) [cytosol] + 0.012747 Phosphatidylethanolamine (dioctadec-11-enoyl, n-C18:1) [periplasm] + 0.005707 Phosphatidylglycerol (dihexadecanoyl, n-C16:0) [cytosol] + 0.004892 Phosphatidylglycerol (dihexadecanoyl, n-C16:0) [periplasm] + 0.004439 Phosphatidylglycerol (dihexadec-9-enoyl, n-C16:1) [cytosol] + 0.003805 Phosphatidylglycerol (dihexadec-9-enoyl, n-C16:1) [periplasm] + 0.002288 Phosphatidylglycerol (dioctadec-11-enoyl, n-C18:1) [cytosol] + 0.001961 Phosphatidylglycerol (dioctadec-11-enoyl, n-C18:1) [periplasm] + 0.180021 L-Phenylalanine [cytosol] + 0.000223 Protoheme [cytosol] + 0.214798 L-Proline [cytosol] + 0.03327 Putrescine [cytosol] + 0.000223 Pyridoxal 5'-phosphate [cytosol] + 0.000223 Ubiquinol-8 [cytosol] + 0.000223 Riboflavin [cytosol] + 0.209684 L-Serine [cytosol] + 0.000223 Siroheme [cytosol] + 0.004126 Sulfate [cytosol] + 0.006744 Spermidine [cytosol] + 9.8e-05 Succinyl-CoA [cytosol] + 0.000223 5,6,7,8-Tetrahydrofolate [cytosol] + 0.000223 Thiamine diphosphate [cytosol] + 0.246506 L-Threonine [cytosol] + 0.055234 L-Tryptophan [cytosol] + 0.133993 L-Tyrosine [cytosol] + 5.5e-05 Undecaprenyl diphosphate [cytosol] + 0.140101 UTP [cytosol] + 0.411184 L-Valine [cytosol] + 0.000324 Zinc [cytosol] => 53.95 ADP [cytosol] + 53.95 H+ [cytosol] + 53.9459 Phosphate [cytosol] + 0.749831 Diphosphate [cytosol]

Biomass reaction E. coli biomass objective function (iJO1366) - core - with 53.95 GAM estimate: 0.000223 10-Formyltetrahydrofolate [cytosol] + 2.6e-05 [2Fe-2S] iron-sulfur cluster [cytosol] + 0.000223 2-Octaprenyl-6-hydroxyphenol [cytosol] + 0.00026 [4Fe-4S] iron-sulfur cluster [cytosol] + 0.513689 L-Alanine [cytosol] + 0.000223 S-Adenosyl-L-methionine [cytosol] + 0.295792 L-Arginine [cytosol] + 0.241055 L-Asparagine [cytosol] + 0.241055 L-Aspartate [cytosol] + 54.1248 ATP [cytosol] + 0.000122 Bis-molybdopterin guanine dinucleotide [cytosol] + 2e-06 Biotin [cytosol] + 0.005205 Calcium [cytosol] + 0.005205 Chloride [cytosol] + 0.000576 Coenzyme A [cytosol] + 2.5e-05 Co2+ [cytosol] + 0.133508 CTP [cytosol] + 0.000709 Copper [cytosol] + 0.09158 L-Cysteine [cytosol] + 0.026166 DATP [cytosol] + 0.027017 DCTP [cytosol] + 0.027017 DGTP [cytosol] + 0.026166 DTTP [cytosol] + 0.000223 Flavin adenine dinucleotide oxidized [cytosol] + 0.006715 Fe2+ [cytosol] + 0.007808 Iron (Fe3+) [cytosol] + 0.26316 L-Glutamine [cytosol] + 0.26316 L-Glutamate [cytosol] + 0.612638 Glycine [cytosol] + 0.215096 GTP [cytosol] + 48.6015 H2O [cytosol] + 0.094738 L-Histidine [cytosol] + 0.290529 L-Isoleucine [cytosol] + 0.195193 Potassium [cytosol] + 0.019456 KDO(2)-lipid IV(A) [extracellular space] + 0.450531 L-Leucine [cytosol] + 0.343161 L-Lysine [cytosol] + 0.153686 L-Methionine [cytosol] + 0.008675 Magnesium [cytosol] + 0.000223 5,10-Methylenetetrahydrofolate [cytosol] + 0.000691 Manganese [cytosol] + 7e-06 Molybdate [cytosol] + 0.013894 Two disacharide linked murein units, pentapeptide crosslinked tetrapeptide (A2pm->D-ala) (middle of chain) [periplasm] + 0.001831 Nicotinamide adenine dinucleotide [cytosol] + 0.000447 Nicotinamide adenine dinucleotide phosphate [cytosol] + 0.013013 Ammonium [cytosol] + 0.000323 Nickel [cytosol] + 0.017868 Phosphatidylethanolamine (dihexadecanoyl, n-C16:0) [cytosol] + 0.045946 Phosphatidylethanolamine (dihexadecanoyl, n-C16:0) [periplasm] + 0.054154 Phosphatidylethanolamine (dihexadec-9enoyl, n-C16:1) [cytosol] + 0.02106 Phosphatidylethanolamine (dihexadec-9enoyl, n-C16:1) [periplasm] + 0.185265 L-Phenylalanine [cytosol] + 0.000223 Protoheme [cytosol] + 0.221055 L-Proline [cytosol] + 0.000223 Pyridoxal 5'-phosphate [cytosol] + 0.000223 Riboflavin [cytosol] + 0.215792 L-Serine [cytosol] + 0.000223 Siroheme [cytosol] + 0.004338 Sulfate [cytosol] + 0.000223 5,6,7,8-Tetrahydrofolate [cytosol] + 0.000223 Thiamine diphosphate [cytosol] + 0.253687 L-Threonine [cytosol] + 0.056843 L-Tryptophan [cytosol] + 0.137896 L-Tyrosine [cytosol] + 5.5e-05 Undecaprenyl diphosphate [cytosol] + 0.144104 UTP [cytosol] + 0.423162 L-Valine [cytosol] + 0.000341 Zinc [cytosol] => 53.95 ADP [cytosol] + 53.95 H+ [cytosol] + 53.9457 Phosphate [cytosol] + 0.773903 Diphosphate [cytosol]